Meptazinol
Felis catus, Comparative Toxicogenomics Database, MeSH D008621

Effects on cell and tissue processes:
- Meptazinol results in increased regulation of blood pressure, in Arteries (PMID 4052729)
